MNXR193703: reaction in the MetaNetX namespace

Reaction: UDP-3-acetamido-2-(glycyl)amino-2,3-dideoxy-alpha-D-glucuronate (MNXM1132758) = UDP-3-acetamido-2-(glycyl)amino-2,3-dideoxy-alpha-D-mannuronate (MNXM1132759)
Mass and charge balanced.
Compounds:
- UDP-3-acetamido-2-(glycyl)amino-2,3-dideoxy-alpha-D-glucuronate (MNXM1132758; metacycM:CPD-24133), C19H27N5O18P2, charge -2, SMILES CC(=O)N[C@H]1[C@H](O)[C@@H](C(=O)[O-])O[C@H](OP(=O)([O-])OP(=O)([O-])OC[C@H]2O[C@@H](N3C=CC(=O)NC3=O)[C@H](O)[C@@H]2O)[C@@H]1NC(=O)C[NH3+]
- UDP-3-acetamido-2-(glycyl)amino-2,3-dideoxy-alpha-D-mannuronate (MNXM1132759; metacycM:CPD-24134), C19H27N5O18P2, charge -2, SMILES CC(=O)N[C@H]1[C@H](O)[C@@H](C(=O)[O-])O[C@H](OP(=O)([O-])OP(=O)([O-])OC[C@H]2O[C@@H](N3C=CC(=O)NC3=O)[C@H](O)[C@@H]2O)[C@H]1NC(=O)C[NH3+]
EC numbers: 5.1.3

The same reaction in each source database:
- MetaCyc RXN-22157: UDP-3-acetamido-2-(glycyl)amino-2,3-dideoxy-alpha-D-glucuronate => UDP-3-acetamido-2-(glycyl)amino-2,3-dideoxy-alpha-D-mannuronate
